# MCM complex

Organism: Homo sapiens
Source: CORUM
Purification: ion exchange chromatography
Reference: PMID 8798650

Subunits (6):
- MCM6 (minichromosome maintenance complex component 6): DNA replication licensing factor MCM6
- MCM3 (minichromosome maintenance complex component 3): DNA replication licensing factor MCM3
- MCM2 (minichromosome maintenance complex component 2): DNA replication licensing factor MCM2
- MCM7 (minichromosome maintenance complex component 7): DNA replication licensing factor MCM7
- MCM5 (minichromosome maintenance complex component 5): DNA replication licensing factor MCM5
- MCM4 (minichromosome maintenance complex component 4): DNA replication licensing factor MCM4

Functions: ATP binding; chromosome; DNA replication; chromosome organization
Disease: The MCM proteins are highly expressed in malignant human cancer cells and pre-cancerous cells undergoing malignant transformation (PMID:16101384).
